SMYD3-associated pathways across kidney disease models
Lysine Methyltransferases SMYD2 and SMYD3: Emerging Targets in Kidney Diseases. Xinyu Du, et al. Kidney Dis (Basel). 2025;11(1). PMC12334150, F4

SMYD3-associated pathways across kidney disease models. SMYD3 exerts distinct roles across different renal pathologies via epigenetic regulation: (1) ischemia/reperfusion (I/R)-induced acute kidney injury (AKI): SMYD3 enhances H3K4me3 enrichment at the EGFR promoter, promoting its transcription. This upregulates EGFR/AKT signaling, supporting tubular cell survival, dedifferentiation, and proliferation, thereby facilitating post-injury renal repair. (2) Renal cell carcinoma (RCC): SMYD3 is recruited by lncRNA CDKN2B-AS1 and CBP to the NUF2 promoter, increasing H3K4me3 and H3K27ac to drive NUF2 expression and tumor progression. In parallel, the VHL/HIF-2α/SMYD3 cascade directs SMYD3 to the EGFR promoter, enhancing H3K4me3 deposition and EGFR transcription, further promoting RCC malignancy. (3) Autosomal dominant polycystic kidney disease (ADPKD): SMYD3 modulates key PKD-associated signaling pathways (e.g., NF-κB p65, STAT3, ERK1/2, and cyclin D1) that regulate cell proliferation, apoptosis, and the cell cycle. Additionally, SMYD3 methylates α-tubulin-K40, disrupting mitotic integrity and ciliary function, contributing to genomic instability and cystogenesis

Possible Homo sapiens genes, matched automatically to the figure's text: VHL, SMYD3, CDKN2B-AS1, STAT3, CCND1, EGFR, NUF2
